methylenetetrahydrofolate reductase [NAD(P)H] (5,10-methylenetetrahydrofolate reductase, metF, UniProt P0AEZ1)

Organism: Escherichia coli K-12
EC: 1.5.1.20

Function:
Involved in methylenetetrahydrofolate reductase (NADPH) activity. 5-methyltetrahydrofolate + NAD(P)(+) = 5,10- methylenetetrahydrofolate + NAD(P)H.

Reactions catalysed:
5,10-Methylene-THF + NADPH + Hydrogen Ion => 5-Methyltetrahydrofolic acid + NADP

Regulation:
methylenetetrahydrofolate reductase [NAD(P)H] inhibits (-) Phosphorylated Osmolarity two-component system protein SSK1